Peptidoglycan recycling in Mycobacterium tuberculosis (strain ATCC 25618 / H37Rv)

Class: Cell wall biogenesis

Member: Beta-hexosaminidase LpqI, gene lpqI (Rv0237), UniProt L7N6B0, EC 3.2.1.52
  Hydrolysis of terminal non-reducing N-acetyl-D-hexosamine residues in N-acetyl-beta-D-hexosaminides. PMID:31201321
  Location: Cell inner membrane; Lipid-anchor; Periplasmic side
  Evidence for the pathway: experimental (PMID:31201321)
